hemoglobins chaperone

Organism: Homo sapiens
Source: BioCarta (as imported by the Pathway Interaction Database) ahsppathway

Outcomes:
- oxygen transport: inhibitors (-): alpha-globin/HEME/alpha-globin/HEME/alpha-globin/HEME/alpha-globin/HEME
- oxygen transport: inhibitors (-): HbH
- oxygen transport: activators (+): HbA {form 1}

Steps (the source gives no order; links and order are inferred where one step's product is used by another):

(1) Gene expression
Product: alpha-globin
Activators (+): GATA1 [nucleus]
Where:
  alpha-globin = any of hemoglobin alpha 1 (HBA1), hemoglobin alpha 2 (HBA2)
Leads to: step 4

(2) Gene expression
Product: beta-globin (HBB)
Activators (+): GATA1 [nucleus]
Leads to: step 6

(3)
Inputs: Fe +3 + glycine (jp14/usp)
Outputs: heme
Catalyst: 5-levulinic acid dehydratase (ALAD) | ALAS2 | porphyrinogen decarboxylase (UROD) | uro-synthase (UROS) | uroporphyrinogen i synthase (HMBS) | heme synthase (FECH) | ala synthase (ALAS1) | CPO (CPOX)
Leads to: step 4, step 6

(4) Complex assembly
Inputs: heme + alpha-globin
Outputs: HB-alpha
Where:
  HB-alpha = complex of heme, alpha-globin
Leads to: step 5, step 9

(5) Complex assembly
Inputs: 4 HB-alpha
Outputs: alpha-globin/HEME/alpha-globin/HEME/alpha-globin/HEME/alpha-globin/HEME
Where:
  alpha-globin/HEME/alpha-globin/HEME/alpha-globin/HEME/alpha-globin/HEME = complex of 4 heme, 4 alpha-globin
Leads to: oxygen transport

(6) Complex assembly
Inputs: heme + beta-globin (HBB) + o2 [cytoplasm]
Outputs: HB-beta
Where:
  HB-beta = complex of heme, beta-globin (HBB), o2
Leads to: step 7, step 10

(7) Complex assembly
Inputs: 4 HB-beta
Outputs: HbH
Where:
  HbH = complex of 4 heme, 4 beta-globin (HBB), 4 o2
Leads to: oxygen transport

(8) Gene expression
Product: AHSP
Activators (+): GATA1 [nucleus]
Leads to: step 9

(9)
Inputs: HB-alpha + o2 [cytoplasm]
Outputs: HB-alpha/O2
Catalyst: AHSP
Where:
  HB-alpha/O2 = complex of heme, o2, alpha-globin
Leads to: step 10

(10) Complex assembly
Inputs: 2 HB-alpha/O2 + 2 HB-beta
Outputs: HbA {form 2}
Where:
  HbA {form 2} = complex of 4 heme, 2 beta-globin (HBB), 4 o2, 2 alpha-globin

(11) Transport
Inputs: o2 [extracellular region]
Outputs: o2 [cytoplasm]

Genes (13): AHSP, ALAD, ALAS1, ALAS2, CPOX, FECH, GATA1, HBA1, HBA2, HBB, HMBS, UROD, UROS